Reaction: Benzo[a]pyrene-cis-11,12-dihydrodiol (MNXM10783) + NAD(+) (MNXM8) = NADH (MNXM10) + H(+) (MNXM1) + benzo[a]pyrene (MNXM3216) + O2 (MNXM735438)
Mass and charge balanced.

The same reaction in each source database:
- KEGG: Benzo[a]pyrene + NADH + H+ + Oxygen <=> Benzo[a]pyrene-cis-11,12-dihydrodiol + NAD+
- ModelSEED: NADH + O2 + H+ + Benzpyrene = NAD + Benzo[a]pyrene-cis-11,12-dihydrodiol

Names: R09209
EC numbers: 1.14.12.-
Source identifiers: KEGG R09209, ModelSEED rxn16071
MetaNetX MNXR112646
